E2F transcriptional activators
Signalling relations curated in SPIKE. Organism: Homo sapiens.

- Family with members: E2F1, E2F2
- Interacts with: RB1 [PMID 17488475]